lipid metabolism (BRENDA pathway; reactions matched in BKMS-react)

- glycerol 2-dehydrogenase (NADP+) (EC 1.1.1.156) [Saccharomyces cerevisiae S288C GCY1]; indole-3-acetaldehyde reductase (NADPH) (EC 1.1.1.191); alcohol dehydrogenase (NADP+) (EC 1.1.1.2) [Homo sapiens AKR1A1, AKR7A3; Mus musculus Akr1a1; Saccharomyces cerevisiae S288C ADH6, ADH7, YPR1; Escherichia coli K-12 ahr, dkgA, dkgB, gpr, yahK, yeaE, yqhD]; aldose reductase (EC 1.1.1.21) [Homo sapiens AKR1B1; Mus musculus Akr1b7, Akr1b8, Akr1b1; Saccharomyces cerevisiae S288C GRE3]; sn-glycerol-1-phosphate dehydrogenase (EC 1.1.1.261) [Bacillus subtilis subsp. subtilis str. 168 egsA]; glucose-6-phosphate dehydrogenase (NADP+) (EC 1.1.1.49) [Homo sapiens G6PD; Mus musculus G6pdx, G6pd2; Saccharomyces cerevisiae S288C ZWF1; Escherichia coli K-12 zwf; Arabidopsis thaliana G6PD1, G6PD2, G6PD3, G6PD5, G6PD6; Bacillus subtilis subsp. subtilis str. 168 zwf]; glycerol-3-phosphate dehydrogenase (NAD+) (EC 1.1.1.8) [Homo sapiens GPD1L, GPD1; Mus musculus Gpd1l, Gpd1; Saccharomyces cerevisiae S288C GPD1, GPD2; Arabidopsis thaliana DHAPRD, GLY1, At3g07690, GPDHC1]; glycerol-3-phosphate dehydrogenase [NAD(P)+] (EC 1.1.1.94) [Escherichia coli K-12 gpsA; Bacillus subtilis subsp. subtilis str. 168 gpsA]; trans-1,2-dihydrobenzene-1,2-diol dehydrogenase (EC 1.3.1.20) [Homo sapiens AKR1C1, AKR1C2, DHDH; Mus musculus Dhdh]: sn-glycerol 1-phosphate + NADP+ = glycerone phosphate + NADPH + H+
   note: NAD+ (see R00842); see NADH (R05679); natural substrates
   ids: KEGG R00844,R05680; MetaCyc 1.1.1.261-RXN,GLYC3PDEHYDROGBIOSYN-RXN; SABIO-RK 1184,5276; BRENDA BR22612,BR29350
- phosphoglycerol geranylgeranyltransferase (EC 2.5.1.41): geranylgeranyl diphosphate + sn-glycerol 1-phosphate = diphosphate + 3-(O-geranylgeranyl)-sn-glycerol 1-phosphate
   note: natural substrates
   ids: KEGG R04158; MetaCyc 2.5.1.41-RXN; BRENDA BR47545
-  (EC 1.1.1); 3-oxoacyl-[acyl-carrier-protein] reductase (EC 1.1.1.100) [Homo sapiens CBR4, FASN; Mus musculus Cbr4, Fasn; Saccharomyces cerevisiae S288C OAR1, FAS2; Escherichia coli K-12 fabG; Arabidopsis thaliana At1g24360; Bacillus subtilis subsp. subtilis str. 168 fabG]: a (3R)-3-hydroxyacyl-[acyl-carrier protein] + NADP+ = a 3-oxoacyl-[acyl-carrier protein] + NADPH + H+
   note: general reaction (see R04533, R04534, R04536, R04543, R04566, R04953, R04964 and R07763); natural substrates, generic, protein
   ids: KEGG R02767; MetaCyc 3-OXOACYL-ACP-REDUCT-RXN; BRENDA BR29166
- 20alpha-hydroxysteroid dehydrogenase (EC 1.1.1.149) [Homo sapiens AKR1C1; Mus musculus Akr1c18]; glycerol-3-phosphate 1-dehydrogenase (NADP+) (EC 1.1.1.177); alcohol dehydrogenase (NADP+) (EC 1.1.1.2) [Homo sapiens AKR1A1, AKR7A3; Mus musculus Akr1a1; Saccharomyces cerevisiae S288C ADH6, ADH7, YPR1; Escherichia coli K-12 ahr, dkgA, dkgB, gpr, yahK, yeaE, yqhD]; aldose reductase (EC 1.1.1.21) [Homo sapiens AKR1B1; Mus musculus Akr1b7, Akr1b8, Akr1b1; Saccharomyces cerevisiae S288C GRE3]; trans-1,2-dihydrobenzene-1,2-diol dehydrogenase (EC 1.3.1.20) [Homo sapiens AKR1C1, AKR1C2, DHDH; Mus musculus Dhdh]: sn-glycerol 3-phosphate + NADP+ = D-glyceraldehyde 3-phosphate + NADPH + H+
   note: natural substrates
   ids: KEGG R00845; MetaCyc 1.1.1.177-RXN; SABIO-RK 10441,1185; BRENDA BR29236,BS372910,BS450943
-  (EC 1.1.1); alcohol dehydrogenase (EC 1.1.1.1) [Homo sapiens ADH1A, ADH1B, ADH1C, ADH6, ADH7, ADH5; Mus musculus Adh1, Adh7, Adh5; Saccharomyces cerevisiae S288C ADH1, ADH2, ADH3, ADH4, ADH5, SFA1; Escherichia coli K-12 yiaY, adhE, adhP, eutG, frmA; Arabidopsis thaliana ADH1, At1g22430, At1g22440, At1g32780, At1g64710, At4g22110, At5g24760, At5g42250, ADH2]; L-xylulose reductase (EC 1.1.1.10) [Homo sapiens DCXR; Mus musculus Dcxr]; 20alpha-hydroxysteroid dehydrogenase (EC 1.1.1.149) [Homo sapiens AKR1C1; Mus musculus Akr1c18]; glycerol 2-dehydrogenase (NADP+) (EC 1.1.1.156) [Saccharomyces cerevisiae S288C GCY1]; carbonyl reductase (NADPH) (EC 1.1.1.184) [Homo sapiens CBR1, CBR3, DHRS4; Mus musculus Cbr1, Cbr2, Cbr3, Dhrs4]; prostaglandin-F synthase (EC 1.1.1.188) [Homo sapiens AKR1C3]; glucuronate reductase (EC 1.1.1.19) [Homo sapiens AKR1A1; Mus musculus Akr1a1]; alcohol dehydrogenase (NADP+) (EC 1.1.1.2) [Homo sapiens AKR1A1, AKR7A3; Mus musculus Akr1a1; Saccharomyces cerevisiae S288C ADH6, ADH7, YPR1; Escherichia coli K-12 ahr, dkgA, dkgB, gpr, yahK, yeaE, yqhD]; aldose reductase (EC 1.1.1.21) [Homo sapiens AKR1B1; Mus musculus Akr1b7, Akr1b8, Akr1b1; Saccharomyces cerevisiae S288C GRE3]; 3-methylbutanal reductase (EC 1.1.1.265) [Saccharomyces cerevisiae S288C GRE2]; 2,5-didehydrogluconate reductase (2-dehydro-D-gluconate-forming) (EC 1.1.1.274); methylglyoxal reductase (NADPH) (EC 1.1.1.283) [Saccharomyces cerevisiae S288C GRE2; Bacillus subtilis subsp. subtilis str. 168 yvgN]; D-xylose reductase [NAD(P)H] (EC 1.1.1.307); D-galacturonate reductase (EC 1.1.1.365); D/L-glyceraldehyde reductase (EC 1.1.1.372) [Homo sapiens AKR1A1, AKR1B1; Mus musculus Akr1a1, Akr1b1]; D-xylose reductase (NADPH) (EC 1.1.1.431) [Saccharomyces cerevisiae S288C GRE3]; glycerol dehydrogenase (EC 1.1.1.6) [Escherichia coli K-12 gldA]; alcohol dehydrogenase [NAD(P)+] (EC 1.1.1.71) [Homo sapiens CBR1; Mus musculus Cbr1]; glycerol dehydrogenase (NADP+) (EC 1.1.1.72); trans-1,2-dihydrobenzene-1,2-diol dehydrogenase (EC 1.3.1.20) [Homo sapiens AKR1C1, AKR1C2, DHDH; Mus musculus Dhdh]: alditol + NADP+ = aldose + NADPH + H+
   note: NAD+ (see R01036); general reaction (see R01041, R01095, R01431, R01759 and R01787)   NAD+ (see R02819); natural substrates
   ids: KEGG R01041,R02820; MetaCyc ALDEHYDE-REDUCTASE-RXN,GLYCEROL-DEHYDROGENASE-NADP+-RXN,RXN-11382,RXN-11709; SABIO-RK 10025,222,395,6749; BRENDA BR29253,BR29334,BR51021,BS165086,BS397078_WOP
-  (EC 1.1.1); indanol dehydrogenase (EC 1.1.1.112) [Homo sapiens AKR1C1, AKR1C2]; alcohol dehydrogenase (NADP+) (EC 1.1.1.2) [Homo sapiens AKR1A1, AKR7A3; Mus musculus Akr1a1; Saccharomyces cerevisiae S288C ADH6, ADH7, YPR1; Escherichia coli K-12 ahr, dkgA, dkgB, gpr, yahK, yeaE, yqhD]; 1,3-propanediol dehydrogenase (EC 1.1.1.202); aldose reductase (EC 1.1.1.21) [Homo sapiens AKR1B1; Mus musculus Akr1b7, Akr1b8, Akr1b1; Saccharomyces cerevisiae S288C GRE3]; 3-methylbutanal reductase (EC 1.1.1.265) [Saccharomyces cerevisiae S288C GRE2]; D-xylose reductase [NAD(P)H] (EC 1.1.1.307); galactitol 2-dehydrogenase (L-tagatose-forming) (EC 1.1.1.406); D-xylose reductase (NADH) (EC 1.1.1.430) [Saccharomyces cerevisiae S288C GRE3]; glycerol dehydrogenase (EC 1.1.1.6) [Escherichia coli K-12 gldA]; lactaldehyde reductase (EC 1.1.1.77) [Escherichia coli K-12 fucO]; methylglyoxal reductase (NADH) (EC 1.1.1.78) [Saccharomyces cerevisiae S288C ADH1]: alditol + NAD+ = aldose + NADH + H+
   note: general reaction (see R01036, R01093 and R01758)   NADP+ (see R02820); natural substrates
   ids: KEGG R02819; MetaCyc ALDEHYDE-REDUCTASE-RXN_WOP,RXN-11709_WOP; SABIO-RK 6774; BRENDA BR29253_WOP,BS139563
-  (EC 2.3.1); beta-ketoacyl-[acyl-carrier-protein] synthase III (EC 2.3.1.180) [Escherichia coli K-12 fabH; Arabidopsis thaliana At1g62640; Bacillus subtilis subsp. subtilis str. 168 fabHA, fabHB]; [acyl-carrier-protein] S-acetyltransferase (EC 2.3.1.38) [Homo sapiens FASN; Mus musculus Fasn; Saccharomyces cerevisiae S288C FAS1]; [acyl-carrier-protein] S-malonyltransferase (EC 2.3.1.39) [Homo sapiens MCAT, FASN; Mus musculus Mcat, Fasn; Saccharomyces cerevisiae S288C MCT1, FAS1; Escherichia coli K-12 fabD; Bacillus subtilis subsp. subtilis str. 168 fabD, pksC, pksE]; fatty-acid synthase system (EC 2.3.1.85) [Homo sapiens FASN; Mus musculus Fasn]; fatty-acyl-CoA synthase system (EC 2.3.1.86) [Saccharomyces cerevisiae S288C FAS1, FAS2]; holo-[acyl-carrier-protein] synthase (EC 2.7.8.7) [Homo sapiens AASDHPPT; Mus musculus Aasdhppt; Saccharomyces cerevisiae S288C LYS5, PPT2; Escherichia coli K-12 acpS, acpT; Bacillus subtilis subsp. subtilis str. 168 acpS, sfp]: acetyl-CoA + an [acyl-carrier protein] = CoA + an acetyl-[acyl-carrier protein]
   note: natural substrates
   ids: KEGG R01624; MetaCyc ACP-S-ACETYLTRANSFER-RXN; SABIO-RK 1766; BRENDA BR44038
- beta-ketoacyl-[acyl-carrier-protein] synthase III (EC 2.3.1.180) [Escherichia coli K-12 fabH; Arabidopsis thaliana At1g62640; Bacillus subtilis subsp. subtilis str. 168 fabHA, fabHB]; branched-chain beta-ketoacyl-[acyl-carrier-protein] synthase (EC 2.3.1.300) [Bacillus subtilis subsp. subtilis str. 168 fabHA, fabHB]: acetyl-CoA + a malonyl-[acyl-carrier protein] = an acetoacetyl-[acyl-carrier protein] + CoA + CO2
   note: natural substrates
   ids: MetaCyc 2.3.1.180-RXN; BRENDA BR48666
- acetyl-CoA carboxylase (EC 6.4.1.2) [Homo sapiens ACACA, ACACB; Mus musculus Acaca, Acacb; Saccharomyces cerevisiae S288C ACC1, HFA1; Arabidopsis thaliana ACC1, ACC2]; propionyl-CoA carboxylase (EC 6.4.1.3) [Homo sapiens PCCA, PCCB; Mus musculus Pcca, Pccb; Bacillus subtilis subsp. subtilis str. 168 yqjD]; methylcrotonoyl-CoA carboxylase (EC 6.4.1.4) [Homo sapiens MCCC1, MCCC2; Mus musculus Mccc1, Mccc2; Arabidopsis thaliana MCCA, MCCB]: ATP + acetyl-CoA + hydrogencarbonate = ADP + phosphate + malonyl-CoA
   note: two-step reaction (see R04385 + R04386); natural substrates
   ids: KEGG R00742; MetaCyc ACETYL-COA-CARBOXYLTRANSFER-RXN; SABIO-RK 542; BRENDA BR6444
-  (EC 2.3.1); [acyl-carrier-protein] S-malonyltransferase (EC 2.3.1.39) [Homo sapiens MCAT, FASN; Mus musculus Mcat, Fasn; Saccharomyces cerevisiae S288C MCT1, FAS1; Escherichia coli K-12 fabD; Bacillus subtilis subsp. subtilis str. 168 fabD, pksC, pksE]; fatty-acid synthase system (EC 2.3.1.85) [Homo sapiens FASN; Mus musculus Fasn]; fatty-acyl-CoA synthase system (EC 2.3.1.86) [Saccharomyces cerevisiae S288C FAS1, FAS2]: malonyl-CoA + an [acyl-carrier protein] = CoA + a malonyl-[acyl-carrier protein]
   note: natural substrates
   ids: KEGG R01626; MetaCyc MALONYL-COA-ACP-TRANSACYL-RXN; SABIO-RK 1767; BRENDA BR44039
- geranylgeranylglycerol-phosphate geranylgeranyltransferase (EC 2.5.1.42): geranylgeranyl diphosphate + 3-(O-geranylgeranyl)-sn-glycerol 1-phosphate = diphosphate + 2,3-bis-(O-geranylgeranyl)-sn-glycerol 1-phosphate
   note: natural substrates
   ids: KEGG R04520; MetaCyc 2.5.1.42-RXN; BRENDA BR47546,BS355325
- carboxylesterase (EC 3.1.1.1) [Homo sapiens CES1, CES2, CES3, CES5A, OVCA2; Mus musculus Ces1c, Ces1d, Ces1e, Ces1f, Ces1, Ces3a, Ces3b, Ces5a, Ovca2; Escherichia coli K-12 frsA; Arabidopsis thaliana CXE11, CXE12, CXE13, CXE16, CXE17, CXE18, CXE1, CXE20, CXE2, CXE3, CXE4, CXE5; Bacillus subtilis subsp. subtilis str. 168 est, nap, ybfK]; acylglycerol lipase (EC 3.1.1.23) [Homo sapiens ABHD12, ABHD2, ABHD6, ABHD16A, LIPE, MGLL; Mus musculus Abhd12, Abhd2, Abhd6, Abhd16a, Lipe, Mgll; Saccharomyces cerevisiae S288C MGL2, YJU3]; lysophospholipase (EC 3.1.1.5) [Homo sapiens LIPC, ASPG, PLA2G4A, PLA2G4B, PLA2G4C, PLA2G15, PLB1, PNPLA6, PNPLA7, PNPLA8, PLA2G6; Mus musculus Lipc, Aspg, Pla2g4a, Pla2g4b, Pla2g4c, Pla2g15, Plb1, Pnpla6, Pnpla7, Pnpla8, Pla2g6; Saccharomyces cerevisiae S288C NTE1, PLB1, PLB2, PLB3; Escherichia coli K-12 pldB, tesA];  (EC 3.1.2); acetyl-CoA hydrolase (EC 3.1.2.1) [Homo sapiens ACOT12, ACOT8, ACAA2; Mus musculus Acot12, Acot8, Acaa2; Saccharomyces cerevisiae S288C ACH1, EAT1]; palmitoyl-CoA hydrolase (EC 3.1.2.2) [Homo sapiens ACOT11, ACOT13, ACOT1, ACOT2, ACOT4, ACOT8, ACOT9, BAAT, ACOT7, MBLAC2, PLA2G6, PPT1; Mus musculus Acot11, Acot13, Acot1, Acot2, Acot3, Acot5, Acot8, Acot9, Baat, Acot7, Mblac2, Pla2g6; Saccharomyces cerevisiae S288C TES1; Escherichia coli K-12 tesA; Arabidopsis thaliana ACH2]; acyl-CoA hydrolase (EC 3.1.2.20) [Saccharomyces cerevisiae S288C ATF1; Escherichia coli K-12 tesB, yigI; Arabidopsis thaliana CNTE1, ACH2]; palmitoyl[protein] hydrolase (EC 3.1.2.22) [Homo sapiens ABHD17A, ABHD17B, ABHD17C, ABHD10, CLN5, CPT1C, DESI1, DESI2, LYPLA1, LYPLA2, LYPLAL1, PPT1; Mus musculus Abhd17a, Abhd17b, Abhd17c, Abhd10, Cln5, Cpt1c, Desi1, Desi2, Lypla1, Lypla2, Lyplal1, Ppt1; Saccharomyces cerevisiae S288C YLR118C]; phenylacetyl-CoA hydrolase (EC 3.1.2.25); acetyl-CoA C-acyltransferase (EC 2.3.1.16) [Homo sapiens HADHB, SCP2, ACAA1, ACAA2; Mus musculus Hadhb, Scp2, Acaa1a, Acaa1b, Acaa2; Saccharomyces cerevisiae S288C POT1; Escherichia coli K-12 fadA, fadI; Arabidopsis thaliana KAT1, PED1, KAT5; Bacillus subtilis subsp. subtilis str. 168 fadA]: palmitoyl-CoA + H2O = CoA + palmitate
   note: natural substrates
   ids: KEGG R01274,R08174; MetaCyc PALMITOYL-COA-HYDROLASE-RXN,RXN-16395,RXN-9624; SABIO-RK 1490,6573; BRENDA BR48147,BS115468
- CDP-2,3-bis-(O-geranylgeranyl)-sn-glycerol synthase (EC 2.7.7.67): CTP + 2,3-bis-(O-geranylgeranyl)-sn-glycerol 1-phosphate = diphosphate + CDP-2,3-bis-(O-geranylgeranyl)-sn-glycerol
   note: natural substrates
   ids: KEGG R08966; MetaCyc RXN-9995; BRENDA BR48395,BS430074
- trans-2-decenoyl-[acyl-carrier protein] isomerase (EC 5.3.3.14) [Escherichia coli K-12 fabA]: a trans-dec-2-enoyl-[acyl-carrier protein] = a cis-dec-3-enoyl-[acyl-carrier protein]
   note: natural substrates
   ids: KEGG R07639; MetaCyc 5.3.3.14-RXN; BRENDA BR48706
-  (EC 2.4.1); monoglucosylarchaeol synthase (EC 2.4.1.B50): UDP-alpha-D-glucose + archaeol = UDP + 1,2-bis-phytanyl-sn-glycero-3-O-beta-D-glucoside
   note: natural substrates
   ids: MetaCyc RXN-22874; BRENDA BR50424
-  (EC 2.4.1); diglucosylarchaeol synthase (EC 2.4.1.B51): UDP-alpha-D-glucose + 1,2-diphytanyl-sn-glycero-3-O-beta-D-glucoside = UDP + 1,2-diphytanyl-sn-glycero-3-O-(6-O-beta-D-glucosyl)-beta-D-glucoside
   note: natural substrates
   ids: MetaCyc RXN-22873; BRENDA BR50425
- archaetidylserine synthase (EC 2.7.8.38): CDP-2,3-bis-(O-geranylgeranyl)-sn-glycerol + L-serine = CMP + 2,3-bis-(O-geranylgeranyl)-sn-glycero-1-phospho-L-serine
   note: natural substrates
   ids: MetaCyc RXN-9996; BRENDA BR50441,BS420455
- archaetidylserine synthase (EC 2.7.8.38): CDP-2,3-bis-(O-phytanyl)-sn-glycerol + L-serine = CMP + 2,3-bis-(O-phytanyl)-sn-glycero-1-phospho-L-serine
   note: natural substrates
   ids: MetaCyc RXN-14405; BRENDA BR50560,BS420463
- 2,3-bis-O-geranylgeranyl-sn-glycerol 1-phosphate reductase [NAD(P)H] (EC 1.3.1.101): 2,3-bis-(O-phytanyl)-sn-glycerol 1-phosphate + 8 NADP+ = 2,3-bis-(O-geranylgeranyl)-sn-glycerol 1-phosphate + 8 NADPH + 8 H+
   note: natural substrates
   ids: MetaCyc RXN-14398; BRENDA BR50484
- inositol-3-phosphate synthase (EC 5.5.1.4) [Homo sapiens ISYNA1; Mus musculus Isyna1; Saccharomyces cerevisiae S288C INO1; Arabidopsis thaliana IPS1, IPS2, IPS3]; archaetidylinositol phosphate synthase (EC 2.7.8.39); phosphatidylinositol phosphate synthase (EC 2.7.8.B13): CDP-2,3-bis-(O-phytanyl)-sn-glycerol + 1L-myo-inositol 1-phosphate = CMP + 1-archaetidyl-1D-myo-inositol 3-phosphate
   note: natural substrates
   ids: MetaCyc RXN-14403; BRENDA BR50489,BS445288
- no enzyme assigned; spontaneous reaction (EC 0.0.0.0): 2-monoacylglycerol = 1-monoacylglycerol
   note: natural substrates, generic
   ids: MetaCyc RXN-1603; BRENDA BR52872
- acetate-CoA ligase (EC 6.2.1.1) [Homo sapiens ACSS1, ACSS2, ACSS3, DIP2A; Mus musculus Acss1, Acss2, Acss3, Dip2a; Saccharomyces cerevisiae S288C ACS1, ACS2; Escherichia coli K-12 acs; Arabidopsis thaliana ACS, AAE7; Bacillus subtilis subsp. subtilis str. 168 acsA]; 4-coumarate-CoA ligase (EC 6.2.1.12) [Arabidopsis thaliana 4CL1, 4CL2, 4CL3, 4CL4, 4CLL1, 4CLL2, 4CLL3, 4CLL6, 4CLL8]; medium-chain acyl-CoA ligase (EC 6.2.1.2) [Homo sapiens ACSM2A, ACSM2B, ACSF2, ACSL3, ACSL6, ACSM1, ACSM3, ACSM4, ACSM5, ACSM6; Mus musculus Acsf2, Acsl3, Acsl6, Acsm1, Acsm2, Acsm3, Acsm4, Acsm5; Arabidopsis thaliana AAE11, AAE7]; long-chain-fatty-acid-CoA ligase (EC 6.2.1.3) [Homo sapiens ACSBG1, ACSBG2, ACSL1, ACSL3, ACSL4, ACSL5, ACSL6, SLC27A1, SLC27A2, SLC27A3, SLC27A4, SLC27A5; Mus musculus Acsbg1, Acsbg2, Acsl1, Acsl3, Acsl4, Acsl5, Acsl6, Slc27a1, Slc27a2, Slc27a3, Slc27a4, Slc27a5; Saccharomyces cerevisiae S288C FAA1, FAA2, FAA3, FAA4; Escherichia coli K-12 fadD; Arabidopsis thaliana LACS1, LACS2, LACS3, LACS4, LACS5, LACS6, LACS7, LACS8, LACS9; Bacillus subtilis subsp. subtilis str. 168 lcfA, lcfB]; 3-(methylthio)propionyl-CoA ligase (EC 6.2.1.44): ATP + a medium-chain fatty acid + CoA = AMP + diphosphate + a medium-chain acyl-CoA
   note: general reaction; natural substrates
   ids: KEGG R00389; MetaCyc RXN-14172; SABIO-RK 8094; BRENDA BR71
- DELTA3-DELTA2-enoyl-CoA isomerase (EC 5.3.3.8) [Homo sapiens ECHS1, EHHADH, ECI1, ECI2; Mus musculus Echs1, Ehhadh, Eci1, Eci2, Eci3; Saccharomyces cerevisiae S288C ECI1; Escherichia coli K-12 fadB; Arabidopsis thaliana AIM1, ECI1, ECI2, ECI3, MFP2];  (EC 5.3.3.M5): 3-trans-Hexenoyl-CoA = 2-trans-Hexenoyl-CoA
   note: natural substrates
   ids: MetaCyc RXN-20432; BRENDA BS1110
- acetate-CoA ligase (EC 6.2.1.1) [Homo sapiens ACSS1, ACSS2, ACSS3, DIP2A; Mus musculus Acss1, Acss2, Acss3, Dip2a; Saccharomyces cerevisiae S288C ACS1, ACS2; Escherichia coli K-12 acs; Arabidopsis thaliana ACS, AAE7; Bacillus subtilis subsp. subtilis str. 168 acsA]; propionate-CoA ligase (EC 6.2.1.17) [Homo sapiens ACSS1, ACSS2, ACSM3, ACSS3; Mus musculus Acss1, Acss2, Acsm3, Acss3; Escherichia coli K-12 prpE]; medium-chain acyl-CoA ligase (EC 6.2.1.2) [Homo sapiens ACSM2A, ACSM2B, ACSF2, ACSL3, ACSL6, ACSM1, ACSM3, ACSM4, ACSM5, ACSM6; Mus musculus Acsf2, Acsl3, Acsl6, Acsm1, Acsm2, Acsm3, Acsm4, Acsm5; Arabidopsis thaliana AAE11, AAE7]; long-chain-fatty-acid-CoA ligase (EC 6.2.1.3) [Homo sapiens ACSBG1, ACSBG2, ACSL1, ACSL3, ACSL4, ACSL5, ACSL6, SLC27A1, SLC27A2, SLC27A3, SLC27A4, SLC27A5; Mus musculus Acsbg1, Acsbg2, Acsl1, Acsl3, Acsl4, Acsl5, Acsl6, Slc27a1, Slc27a2, Slc27a3, Slc27a4, Slc27a5; Saccharomyces cerevisiae S288C FAA1, FAA2, FAA3, FAA4; Escherichia coli K-12 fadD; Arabidopsis thaliana LACS1, LACS2, LACS3, LACS4, LACS5, LACS6, LACS7, LACS8, LACS9; Bacillus subtilis subsp. subtilis str. 168 lcfA, lcfB]; phenylacetate-CoA ligase (EC 6.2.1.30) [Escherichia coli K-12 paaK]; 3-hydroxypropionyl-CoA synthase (EC 6.2.1.36); 3-(methylthio)propionyl-CoA ligase (EC 6.2.1.44): ATP + butyrate + CoA = AMP + diphosphate + butyryl-CoA
   note: natural substrates
   ids: KEGG R01176; MetaCyc RXN-19193; SABIO-RK 1413; BRENDA BS143
- long-chain-3-hydroxyacyl-CoA dehydrogenase (EC 1.1.1.211) [Homo sapiens HADHA; Mus musculus Hadha]; 3-hydroxyacyl-CoA dehydrogenase (EC 1.1.1.35) [Homo sapiens EHHADH, HSD17B10, HADH; Mus musculus Ehhadh, Hsd17b10, Hadh; Escherichia coli K-12 fadB, fadJ; Arabidopsis thaliana AIM1, MFP2; Bacillus subtilis subsp. subtilis str. 168 fadN]: (S)-3-hydroxyhexanoyl-CoA + NAD+ = 3-oxohexanoyl-CoA + NADH + H+
   note: natural substrates
   ids: KEGG R04748; MetaCyc RXN-12570; SABIO-RK 4404; BRENDA BS188067
-  (EC 2.3.1); fatty-acid synthase system (EC 2.3.1.85) [Homo sapiens FASN; Mus musculus Fasn]; fatty-acyl-CoA synthase system (EC 2.3.1.86) [Saccharomyces cerevisiae S288C FAS1, FAS2];  (EC 4.2.1); 3-hydroxyacyl-[acyl-carrier-protein] dehydratase (EC 4.2.1.59) [Homo sapiens FASN, HTD2; Mus musculus Fasn; Saccharomyces cerevisiae S288C FAS1; Escherichia coli K-12 fabA, fabZ; Arabidopsis thaliana MTHD; Bacillus subtilis subsp. subtilis str. 168 fabZ]: (3R)-3-hydroxydecanoyl-[acyl-carrier protein] = 2-decenoyl-[acyl-carrier protein] + H2O
   note: This enzyme is different from EC 4.2.1.60, since the later is specific for C10 chain length, and is used in the synthesis of unsaturated fatty acids, while this enzyme accepts a broad substrate range and is used in the synthesis of saturated fatty acids.; natural substrates
   ids: KEGG R04535; MetaCyc RXN-9655; BRENDA BS2050
- short-chain-enoyl-CoA hydratase (EC 4.2.1.150); enoyl-CoA hydratase (EC 4.2.1.17) [Homo sapiens HADHA, ECHS1, EHHADH; Mus musculus Hadha, Echs1, Ehhadh; Escherichia coli K-12 fadB, fadJ, paaF; Arabidopsis thaliana AIM1, ECHIA, At4g16800, MFP2; Bacillus subtilis subsp. subtilis str. 168 fadB]; medium-chain-enoyl-CoA hydratase (EC 4.2.1.74): trans-2-hexenoyl-CoA + H2O = (3S)-3-hydroxyhexanoyl-CoA
   note: natural substrates
   ids: KEGG R04749; MetaCyc RXN-12567; SABIO-RK 4405; BRENDA BS2101
- enoyl-[acyl-carrier-protein] reductase (NADPH) (EC 1.3.1.104) [Homo sapiens MECR; Mus musculus Mecr; Saccharomyces cerevisiae S288C ETR1; Arabidopsis thaliana At3g45770; Bacillus subtilis subsp. subtilis str. 168 fabL]; trans-2-enoyl-CoA reductase (NADPH) (EC 1.3.1.38) [Homo sapiens PECR; Mus musculus Pecr]; acyl-CoA dehydrogenase (NADP+) (EC 1.3.1.8); very-long-chain enoyl-CoA reductase (EC 1.3.1.93) [Homo sapiens TECR; Mus musculus Tecr; Saccharomyces cerevisiae S288C TSC13; Arabidopsis thaliana ECR]: 2-trans-hexadecenoyl-CoA + NADPH = hexadecanoyl CoA + NADP+
   note: natural substrates
   ids: KEGG R01278; MetaCyc RXN-14194; SABIO-RK 1494; BRENDA BS258627
- long-chain-fatty-acid-CoA ligase (EC 6.2.1.3) [Homo sapiens ACSBG1, ACSBG2, ACSL1, ACSL3, ACSL4, ACSL5, ACSL6, SLC27A1, SLC27A2, SLC27A3, SLC27A4, SLC27A5; Mus musculus Acsbg1, Acsbg2, Acsl1, Acsl3, Acsl4, Acsl5, Acsl6, Slc27a1, Slc27a2, Slc27a3, Slc27a4, Slc27a5; Saccharomyces cerevisiae S288C FAA1, FAA2, FAA3, FAA4; Escherichia coli K-12 fadD; Arabidopsis thaliana LACS1, LACS2, LACS3, LACS4, LACS5, LACS6, LACS7, LACS8, LACS9; Bacillus subtilis subsp. subtilis str. 168 lcfA, lcfB]: ATP + palmitoleate + CoA = AMP + diphosphate + palmitoleoyl-CoA
   note: natural substrates
   ids: MetaCyc RXN0-7248; BRENDA BS295
- acylglycerol lipase (EC 3.1.1.23) [Homo sapiens ABHD12, ABHD2, ABHD6, ABHD16A, LIPE, MGLL; Mus musculus Abhd12, Abhd2, Abhd6, Abhd16a, Lipe, Mgll; Saccharomyces cerevisiae S288C MGL2, YJU3]; triacylglycerol lipase (EC 3.1.1.3) [Homo sapiens CEL, DDHD2, DAGLB, LIPC, LIPF, LIPG, LIPN, PNLIP, PNLIPRP2, PNLIPRP3, PLB1, PNPLA2; Mus musculus Cel, Ddhd2, Daglb, Lipc, Lipf, Lipg, Lipn, Pnlip, Pnliprp2, Plb1, Pnpla2, Pnpla3; Saccharomyces cerevisiae S288C ATG15, AYR1, LDH1, LIH1, TGL2, TGL3, TGL4, TGL5, YPR147C; Arabidopsis thaliana LIP1, LIP2, SDP1L, SDP1; Bacillus subtilis subsp. subtilis str. 168 estA, estB]; fatty-acyl-ethyl-ester synthase (EC 3.1.1.67) [Mus musculus Ces1d]; hormone-sensitive lipase (EC 3.1.1.79) [Homo sapiens AADAC, ABHD2, LIPE; Mus musculus Aadac, Abhd2, Lipe]: CnHmCO-C3O3H7 + H2O = CnHmCO2H + glycerol
   note: see R01352 (2-acyl type reaction); natural substrates
   ids: KEGG R01351,R07293; MetaCyc 3.1.1.23-RXN,RXN-19280; BRENDA BR11710,BR48143,BS360684
- galactolipase (EC 3.1.1.26) [Homo sapiens PNLIPRP2; Mus musculus Pnliprp2; Arabidopsis thaliana DGL, PLIP1, PLIP2, PLIP3]; phospholipase A1 (EC 3.1.1.32) [Homo sapiens ABHD3, DDHD1, LIPC, LIPG, LPL, PLA2G15, PLAAT1, PLAAT2, PLAAT3, PLAAT4, PLAAT5; Mus musculus Abhd3, Ddhd1, Lipc, Lipg, Lpl, Pla2g15, Plaat1, Plaat3, Plaat5; Escherichia coli K-12 pldA; Arabidopsis thaliana LCAT3, DAD1, DGL, PLIP1, PLIP2, PLIP3]; phospholipase A2 (EC 3.1.1.4) [Homo sapiens ABHD3, PLA2G1B, PLA2G4A, PLA2G4B, PLA2G4C, PLA2G4D, PLA2G4E, PLA2G4F, PLA2G3, PLA2G5, PLA2G2A, PLA2G2D; Mus musculus Abhd3, Pla2g1b, Pla2g4a, Pla2g4b, Pla2g4c, Pla2g4d, Pla2g4e, Pla2g4f, Pla2g3, Pla2g5, Pla2g2a, Pla2g2c; Saccharomyces cerevisiae S288C LPL1; Escherichia coli K-12 pldA; Arabidopsis thaliana PLA2-ALPHA, PLA2-BETA, PLA2-GAMMA, PLA2-DELTA]; lysophospholipase (EC 3.1.1.5) [Homo sapiens LIPC, ASPG, PLA2G4A, PLA2G4B, PLA2G4C, PLA2G15, PLB1, PNPLA6, PNPLA7, PNPLA8, PLA2G6; Mus musculus Lipc, Aspg, Pla2g4a, Pla2g4b, Pla2g4c, Pla2g15, Plb1, Pnpla6, Pnpla7, Pnpla8, Pla2g6; Saccharomyces cerevisiae S288C NTE1, PLB1, PLB2, PLB3; Escherichia coli K-12 pldB, tesA]: phosphatidylcholine + H2O = 1-acylglycerophosphocholine + a carboxylate
   note: natural substrates
   ids: KEGG R01313,R01315; MetaCyc PHOSPHOLIPASE-A2-RXN; SABIO-RK 1527; BRENDA BR15900,BS369720
- sterol esterase (EC 3.1.1.13) [Homo sapiens CEL, CES1, LDAH, LIPA, LIPN; Mus musculus Cel, Ces1, Ldah, Lipa, Lipn; Saccharomyces cerevisiae S288C TGL1, YEH1, YEH2]; triacylglycerol lipase (EC 3.1.1.3) [Homo sapiens CEL, DDHD2, DAGLB, LIPC, LIPF, LIPG, LIPN, PNLIP, PNLIPRP2, PNLIPRP3, PLB1, PNPLA2; Mus musculus Cel, Ddhd2, Daglb, Lipc, Lipf, Lipg, Lipn, Pnlip, Pnliprp2, Plb1, Pnpla2, Pnpla3; Saccharomyces cerevisiae S288C ATG15, AYR1, LDH1, LIH1, TGL2, TGL3, TGL4, TGL5, YPR147C; Arabidopsis thaliana LIP1, LIP2, SDP1L, SDP1; Bacillus subtilis subsp. subtilis str. 168 estA, estB]; phospholipase A1 (EC 3.1.1.32) [Homo sapiens ABHD3, DDHD1, LIPC, LIPG, LPL, PLA2G15, PLAAT1, PLAAT2, PLAAT3, PLAAT4, PLAAT5; Mus musculus Abhd3, Ddhd1, Lipc, Lipg, Lpl, Pla2g15, Plaat1, Plaat3, Plaat5; Escherichia coli K-12 pldA; Arabidopsis thaliana LCAT3, DAD1, DGL, PLIP1, PLIP2, PLIP3]; lipoprotein lipase (EC 3.1.1.34) [Homo sapiens LPL; Mus musculus Lpl]; hormone-sensitive lipase (EC 3.1.1.79) [Homo sapiens AADAC, ABHD2, LIPE; Mus musculus Aadac, Abhd2, Lipe]: triacylglycerol + H2O = diacylglycerol + a carboxylate
   note: general reaction   also hydrolyzing at sn-1 position; natural substrates, generic
   ids: KEGG R01369; BRENDA BR10653
- enoyl-[acyl-carrier-protein] reductase (NADH) (EC 1.3.1.9) [Saccharomyces cerevisiae S288C FAS1; Escherichia coli K-12 fabI; Arabidopsis thaliana MOD1; Bacillus subtilis subsp. subtilis str. 168 fabI]: an acyl-[acyl-carrier protein] + NAD+ = a trans-2,3-dehydroacyl-[acyl-carrier protein] + NADH + H+
   note: natural substrates, generic, protein
   ids: KEGG R01403; BRENDA BR36835,BS438479
- cyclopropane-fatty-acyl-phospholipid synthase (EC 2.1.1.79) [Escherichia coli K-12 cfa]: S-adenosyl-L-methionine + phospholipid olefinic fatty acid = S-adenosyl-L-homocysteine + phospholipid cyclopropane fatty acid
   note: natural substrates
   ids: KEGG R03411; BRENDA BR43921
- medium-chain acyl-CoA dehydrogenase (EC 1.3.8.7) [Homo sapiens ACAD9, ACADL, ACADM; Mus musculus Acad9, Acadl, Acadm; Escherichia coli K-12 fadE]; long-chain acyl-CoA dehydrogenase (EC 1.3.8.8) [Homo sapiens ACAD9, ACADL, ACADVL, ACAD11; Mus musculus Acad9, Acadl, Acadvl, Acad11; Escherichia coli K-12 fadE]; no enzyme assigned: hexadecanoyl-CoA + acceptor = 2-hexadecenoyl-CoA + reduced acceptor
   note: incomplete reaction; natural substrates
   ids: KEGG R01282; SABIO-RK 1498; BRENDA BS258817
- 2,3-bis-O-geranylgeranyl-sn-glycero-phospholipid reductase (EC 1.3.7.11): 2,3-bis-O-geranylgeranyl-sn-glycerol 1-phosphate + reduced acceptor = 2,3-bis-O-phytanyl-sn-glycerol 1-phosphate + acceptor
   note: natural substrates, generic
   ids: BRENDA BS419240
- short-chain acyl-CoA dehydrogenase (EC 1.3.8.1) [Homo sapiens ACADS, ACADSB, IVD; Mus musculus Acads, Acadsb, Ivd]: 2-butenoyl-CoA + reduced electron transfer flavoprotein = butanoyl-CoA + electron transfer protein
   note: natural substrates
   ids: BRENDA BS370162
- oxepin-CoA hydrolase (EC 3.3.2.12) [Escherichia coli K-12 paaZ]; acetoacetyl-CoA reductase (EC 1.1.1.36): (R)-3-hydroxybutyryl-CoA = trans-2-butenoyl-CoA + H2O
   note: natural substrates
   ids: BRENDA BS370747
- acetoacetyl-CoA reductase (EC 1.1.1.36): (R)-3-hydroxybutyryl-CoA + NADPH + H+ = 3-oxobutyryl-CoA + NADP+
   note: natural substrates
   ids: BRENDA BS394976
- 2,4-dienoyl-CoA reductase [(2E)-enoyl-CoA-producing] (EC 1.3.1.34) [Escherichia coli K-12 fadH; Bacillus subtilis subsp. subtilis str. 168 fadH]: trans-trans-2,4-hexadecadienoyl-CoA + NADPH = trans-2-hexadecenoyl-CoA + NADP+
   note: natural substrates
   ids: BRENDA BS371193
- beta-ketoacyl-[acyl-carrier-protein] synthase I (EC 2.3.1.41) [Homo sapiens FASN, OXSM; Mus musculus Fasn, Oxsm; Saccharomyces cerevisiae S288C CEM1, FAS2; Escherichia coli K-12 fabB; Arabidopsis thaliana KAS1, KAS2, KAS]; malonyl-S-ACP decarboxylase (EC 4.1.1.87) [Bacillus subtilis subsp. subtilis str. 168 pksF];  (EC 4.1.1.M15): a malonyl-[acyl-carrier protein] = an acetyl-[acyl-carrier protein] + CO2
   note: natural substrates
   ids: MetaCyc MALONYL-ACPDECARBOX-RXN; BRENDA BR48970
- archaetidylinositol phosphate phosphatase (EC 3.1.3.B14): 1-archaetidyl-1D-myo-inositol 3-phosphate + H2O = 1-archaetidyl-1D-myo-inositol + phosphate
   note: natural substrates
   ids: BRENDA BR50490
- triacylglycerol lipase (EC 3.1.1.3) [Homo sapiens CEL, DDHD2, DAGLB, LIPC, LIPF, LIPG, LIPN, PNLIP, PNLIPRP2, PNLIPRP3, PLB1, PNPLA2; Mus musculus Cel, Ddhd2, Daglb, Lipc, Lipf, Lipg, Lipn, Pnlip, Pnliprp2, Plb1, Pnpla2, Pnpla3; Saccharomyces cerevisiae S288C ATG15, AYR1, LDH1, LIH1, TGL2, TGL3, TGL4, TGL5, YPR147C; Arabidopsis thaliana LIP1, LIP2, SDP1L, SDP1; Bacillus subtilis subsp. subtilis str. 168 estA, estB]; hormone-sensitive lipase (EC 3.1.1.79) [Homo sapiens AADAC, ABHD2, LIPE; Mus musculus Aadac, Abhd2, Lipe]: diacylglycerol + H2O = monoacylglycerol + a carboxylate
   note: natural substrates, generic
   ids: KEGG R05209; BRENDA BR48141
- [acyl-carrier-protein] phosphodiesterase (EC 3.1.4.14) [Escherichia coli K-12 acpH]: holo-[acyl-carrier protein] + H2O = 4'-phosphopantetheine + apo-[acyl-carrier protein]
   note: natural substrates, generic, protein
   ids: KEGG R01623; BRENDA BR15954
-  (EC 2.7.8); holo-[acyl-carrier-protein] synthase (EC 2.7.8.7) [Homo sapiens AASDHPPT; Mus musculus Aasdhppt; Saccharomyces cerevisiae S288C LYS5, PPT2; Escherichia coli K-12 acpS, acpT; Bacillus subtilis subsp. subtilis str. 168 acpS, sfp]: CoA + apo-[acyl-carrier protein] = adenosine 3',5'-bisphosphate + holo-[acyl-carrier protein]
   note: natural substrates
   ids: KEGG R01625; SABIO-RK 335; BRENDA BR48095,BS359963
Gene names in square brackets are Swiss-Prot proteins with that EC number.